5,6-dehydrokawain
Mus musculus, Comparative Toxicogenomics Database, MeSH C052297

5,6-dehydrokawain results in increased expression of mRNA:
- Cyp1a1 (PMID 21908763)
